cold adapted KDO(2)-lipid (A) (cpd15493) in ModelSEED biochemistry

formula C114H202N2O39P2, charge -6, mass 2286.0; SMILES CCCCCC/C=C\CCCCCCCC(=O)O[C@H](CCCCCCCCCCC)CC(=O)N[C@H]1[C@H](OC[C@H]2O[C@H](OP(=O)([O-])[O-])[C@H](NC(=O)C[C@H](O)CCCCCCCCCCC)[C@@H](OC(=O)C[C@H](O)CCCCCCCCCCC)[C@@H]2O)O[C@H](CO[C@]2(C(=O)[O-])C[C@@H](O[C@]3(C(=O)[O-])C[C@@H](O)[C@@H](O)[C@@H]([C@H](O)CO)O3)[C@@H](O)[C@@H]([C@H](O)CO)O2)[C@@H](OP(=O)([O-])[O-])[C@@H]1OC(=O)C[C@@H](CCCCCCCCCCC)OC(=O)CCCCCCCCCCCCC; InChIKey YMYMIWUIGJUAIZ-LSPGFKFTSA-H

Synonyms: ((9Z)-hexadecenoyl-tetradecanoyl)-(Kdo)2-lipid A; (KDO)2-(palmitoleoyl-myristoyl)-lipid A hexaanion; (KDO)2-lipid A, cold adapted; (Kdo)2-lipid A, cold adapted; KDO2-(palmitoleoyl-myristoyl)-lipid A; KDO2-lipid A, cold adapted; Kdo2-(palmitoleoyl-myristoyl)-lipid A; Kdo2-lipid A, cold adapted

MetaCyc KDO2-LIPID-IVA-COLD; ChEBI 61522; BiGG lipa_cold

Formed in:
- cold adapted KDO(2)-lipid (A) [outside] <=> cold adapted KDO(2)-lipid (A) [inside] (rxn08218)
- Myristoyl-ACP + KDO(2)-lipid IV(A) with palmitoleoyl <=> 2 H+ + ACP + cold adapted KDO(2)-lipid (A) (rxn08418)
- H2O [inside] + ATP [inside] + cold adapted KDO(2)-lipid (A) [inside] => ADP [inside] + Phosphate [inside] + H+ [inside] + cold adapted KDO(2)-lipid (A) [outside] (rxn08788)
- KDO2-(palmitoleoyl)-lipid IVA + Myristoyl-ACPs <=> ACP + cold adapted KDO(2)-lipid (A) (rxn20225, EC 2.3.1.-)
- Myristoyl-ACP + KDO2-(palmitoleoyl)-lipid IVA <=> ACP + cold adapted KDO(2)-lipid (A) (rxn49827)